Reaction: N-Succinyl-L-valine <-> N-Succinyl-D-valine (SABIO-RK)
MetaNetX Reaction: MNXR133954

Geobacillus kaustophilus: Acting on amino acids and derivatives (EC 5.1.1), menC (Q5L1G9). Source: Evolution of enzymatic activities in the enolase superfamily: N-succinylamino acid racemase and a new pathway for the irreversible conversion of D- to L-amino acids (PMID 16584181).
  N-Succinyl-L-valine => N-Succinyl-D-valine; recombinant; pH 7.9, 25 °C; Km(N-Succinyl-L-valine) 0.0025 ± 0.0007 M, kcat/Km(N-Succinyl-L-valine) 3.7e+04 ± 4000 M^-1 s^-1, kcat 92 ± 7 s^-1